Secondary metabolite biosynthesis in Aspergillus fumigatus (strain ATCC MYA-4609 / CBS 101355 / FGSC A1100 / Af293) (Neosartorya fumigata) (part 1 of 2)

Class: Secondary metabolite biosynthesis

Member: PKS-NRPS hybrid synthetase psoA, gene NRPS14, UniProt Q4WAZ9, EC 2.3.1.-, 6.3.2.-
  Function: PKS-NRPS hybrid synthetase; part of the gene cluster that mediates the biosynthesis of pseurotin A, a competitive inhibitor of chitin synthase and an inducer of nerve-cell proliferation (PubMed:17464044, PubMed:17722120, PubMed:24082142, PubMed:24939566). The PKS-NRPS hybrid synthetase psoA is responsible for the biosynthesis of azaspirene, one of the first intermediates having the 1-oxa-7-azaspiro[4,4]-non-2-ene-4,6-dione core of pseurotin, via condensation of one acetyl-CoA, 4 malonyl-CoA, and a L-phenylalanine molecule (PubMed:24082142, PubMed:24939566). The dual-functional monooxygenase/methyltransferase psoF seems to be involved in the addition of the C3 methyl group onto the pseurotin scaffold (PubMed:24939566). Azaspirene is then converted to synerazol through 4 steps including oxidation of C17 by the cytochrome P450 monooxygenase psoD, O-methylation of the hydroxy group of C8 by the methyltransferase psoC, and the trans-to-cis isomerization of the C13 olefin by the glutathione S-transferase psoE (PubMed:24939566). The fourth step of synerazol production is performed by the dual-functional monooxygenase/methyltransferase psoF which seems to catalyze the epoxidation of the intermediate deepoxy-synerazol (PubMed:24939566). Synerazol can be attacked by a water molecule nonenzymatically at two different positions to yield two diol products, pseurotin A and pseurotin D (PubMed:24939566).
  Evidence for the pathway: experimental (PMID:24082142, PMID:24939566)
Member: Isocyanide synthase-NRPS hybrid crmA, gene crmA, UniProt Q4WYN6, EC 1.-.-.-, 6.3.2.-
  Function: Isocyanide synthase-NRPS hybrid; part of the crm gene cluster that mediates the biosynthesis of a yet unidentified copper-responsive metabolite (PubMed:29844112). Converts valine into valine isocyanide that then contributes to two distinct biosynthetic pathways under copper-limiting conditions (PubMed:35973982). Reaction of valine isocyanide with the imine intermediate of festuclavine results in formation of the amide bond in fumivaline A (PubMed:35973982). In addition, valine isocyanide contributes to biosynthesis of a family of acylated sugar alcohols, the D-mannitol-derived fumicicolins (PubMed:35973982). CrmA and associated products inhibit microbial growth from copper-starved A.fumigatus (PubMed:35973982).
  Evidence for the pathway: experimental (PMID:29844112, PMID:35973982)
Member: Probable alcohol acetyltransferase crmB, gene crmB, UniProt Q4WYN5, EC 2.3.1.-
  Function: Probable alcohol acetyltransferase; part of the crm gene cluster that mediates the biosynthesis of a yet unidentified copper-responsive metabolite (PubMed:29844112). In contrast to crmA, is not involved in the biosynthesis of fumivalines or fumicicolins (PubMed:35973982).
  Evidence for the pathway: curator inference (PMID:29844112)
Member: Atrochrysone carboxylic acid synthase, gene encA, UniProt Q4W944, EC 2.3.1.-
  holo-[ACP] + 8 malonyl-CoA + 8 H(+) => (3R)-atrochrysone 2-carbonyl-[ACP] + 8 CO2 + 8 CoA + 2 H2O [RHEA:64232] PMID:22492455
  Function: Non-reducing polyketide synthase; part of the gene cluster that mediates the biosynthesis of endocrocin, a simple anthraquinone interesting for many biotechnological applications (PubMed:22492455, PubMed:23592999). The pathway begins with the synthesis of atrochrysone thioester by the polyketide synthase (PKS) encA (PubMed:22492455). The atrochrysone carboxyl ACP thioesterase encB then breaks the thioester bond and releases the atrochrysone carboxylic acid from encA (PubMed:22492455). The atrochrysone carboxylic acid is then converted to endocrocin anthrone which is further oxidized into endocrocin by the anthrone oxygenase encC (PubMed:22492455). The exact function of encD has not been identified yet, but it negatively regulates endocrocin production, likely through the modification of endocrocin itself (PubMed:22492455).
  Evidence for the pathway: experimental (PMID:22492455)
Member: 2-oxoglutarate-Fe(II) type oxidoreductase, gene encD, UniProt Q4W946, EC 1.14.11.-
  Cofactors: Fe(2+)
  Function: 2-oxoglutarate-Fe(II) type oxidoreductase; part of the gene cluster that mediates the biosynthesis of endocrocin, a simple anthraquinone interesting for many biotechnological applications (PubMed:22492455). The pathway begins with the synthesis of atrochrysone thioester by the polyketide synthase (PKS) encA (PubMed:22492455). The atrochrysone carboxyl ACP thioesterase encB then breaks the thioester bond and releases the atrochrysone carboxylic acid from encA (PubMed:22492455). The atrochrysone carboxylic acid is then converted to endocrocin anthrone which is further oxidized into endocrocin by encC (PubMed:22492455). The exact function of encD has not been identified yet, but it negatively regulates endocrocin production, likely through the modification of endocrocin itself (PubMed:22492455).
  Evidence for the pathway: experimental (PMID:22492455)
Member: Amino acid oxidase fsqB, gene fsqB, UniProt Q4WD43, EC 1.5.3.-
  (2S,4S,5S)-2-amino-6-(3,4-dihydroxyphenyl)-4-hydroxy-5-(methylamino)hexanoyl-[peptidyl-carrier protein] + O2 => (2S,4S)-2-amino-4-[(3S)-7,8-dihydroxy-1,2,3,4-tetrahydroisoquinolin-3-yl]-4-hydroxybutanoyl-[peptidyl-carrier protein] + H2O2 [RHEA:66628] PMID:27065235
  N-methyl-L-dopa + O2 => (3S)-7,8-dihydroxy-1,2,3,4-tetrahydroisoquinoline-3-carboxylate + H2O2 [RHEA:66788] PMID:30194285
  N-methyl-D-dopa + O2 => (3R)-7,8-dihydroxy-1,2,3,4-tetrahydroisoquinoline-3-carboxylate + H2O2 [RHEA:66792] PMID:30194285
  Cofactors: FAD
  Evidence for the pathway: experimental (PMID:27065235, PMID:30194285)
Member: N-methyltransferase fsqC, gene fsqC, UniProt Q4WD44, EC 2.1.1.-
  Function: N-methyltransferase; part of the gene cluster that mediates the biosynthesis of the isoquinoline alkaloids fumisoquin A, fumisoquin B and fumisoquin C; as well as small amounts of fumipyrrole as a shunt metabolite (PubMed:25582336, PubMed:27065235). The products of the cluster lead to a brown coloration and are important for growth and conidiation (PubMed:25582336). The nonribosomal peptide synthetase-like protein fsqF, which lacks a canonical condensation domain, is required for addition of a serine-derived dehydroalanine moiety to activated tyrosine but is not essential for the subsequent steps leading to isoquinoline formation (PubMed:27065235). A different enzyme, most likely the ATP-grasp enzyme fsqD, is responsible for activation of tyrosine (Probable). Three additional enzymes encoded by the fsq cluster, the N-methyltransferase fsqC, the phenol 2-monooxygenase fsqG and the FAD-dependent oxidase fsqB, catalyze the formation of the isoquinoline ring system in the fumisoquins (PubMed:27065235, PubMed:30194285). FsqB converts the fspF thiolation domain-bound (2S,4S,5S)-2-amino-6-(3,4-dihydroxyphenyl)-4-hydroxy-5-(methylamino)hexanoyl into isoquinoline (PubMed:27065235, PubMed:30194285). The cyclization most likely proceeds via a two-step mechanism, beginning with FAD-dependent oxidation of the methyl group to an iminium species followed by electrophilic attack on the deprotonated phenol (Probable).
  Evidence for the pathway: curator inference (PMID:25582336)
Member: ATP-grasp enzyme fsqD, gene fsqD, UniProt Q4WD45, EC 6.3.2.-
  Cofactors: Mg(2+), Mn(2+)
  Function: ATP-grasp enzyme; part of the gene cluster that mediates the biosynthesis of the isoquinoline alkaloids fumisoquin A, fumisoquin B and fumisoquin C; as well as small amounts of fumipyrrole as a shunt metabolite (PubMed:25582336, PubMed:27065235). The products of the cluster lead to a brown coloration and are important for growth and conidiation (PubMed:25582336). The nonribosomal peptide synthetase-like protein fsqF, which lacks a canonical condensation domain, is required for addition of a serine-derived dehydroalanine moiety to activated tyrosine but is not essential for the subsequent steps leading to isoquinoline formation (PubMed:27065235). A different enzyme, most likely the ATP-grasp enzyme fsqD, is responsible for activation of tyrosine (Probable). Three additional enzymes encoded by the fsq cluster, the N-methyltransferase fsqC, the phenol 2-monooxygenase fsqG and the FAD-dependent oxidase fsqB, catalyze the formation of the isoquinoline ring system in the fumisoquins (PubMed:27065235, PubMed:30194285). FsqB converts the fspF thiolation domain-bound (2S,4S,5S)-2-amino-6-(3,4-dihydroxyphenyl)-4-hydroxy-5-(methylamino)hexanoyl into isoquinoline (PubMed:27065235, PubMed:30194285). The cyclization most likely proceeds via a two-step mechanism, beginning with FAD-dependent oxidation of the methyl group to an iminium species followed by electrophilic attack on the deprotonated phenol (Probable).
  Evidence for the pathway: curator inference (PMID:25582336)
Member: ABC-type transporter fsqE, gene fsqE, UniProt Q4WD46
  Location: Membrane; Multi-pass membrane protein
  Function: ABC-type transporter; part of the gene cluster that mediates the biosynthesis of the isoquinoline alkaloids fumisoquin A, fumisoquin B and fumisoquin C; as well as small amounts of fumipyrrole as a shunt metabolite (PubMed:25582336, PubMed:27065235). The products of the cluster lead to a brown coloration and are important for growth and conidiation (PubMed:25582336). FsqE possibly plays a role of self-protection (Probable).
  Evidence for the pathway: curator inference (PMID:25582336)
Member: Nonribosomal peptide synthetase-like enzyme fsqF, gene fsqF, UniProt Q4WD47, EC 6.3.2.-
  Function: Nonribosomal peptide synthetase-like enzyme; part of the gene cluster that mediates the biosynthesis of the isoquinoline alkaloids fumisoquin A, fumisoquin B and fumisoquin C; as well as small amounts of fumipyrrole as a shunt metabolite (PubMed:25582336, PubMed:27065235). The products of the cluster lead to a brown coloration and are important for growth and conidiation (PubMed:25582336). The nonribosomal peptide synthetase-like protein fsqF, which lacks a canonical condensation domain, is required for addition of a serine-derived dehydroalanine moiety to activated tyrosine but is not essential for the subsequent steps leading to isoquinoline formation (PubMed:27065235). A different enzyme, most likely the ATP-grasp enzyme fsqD, is responsible for activation of tyrosine (Probable). Three additional enzymes encoded by the fsq cluster, the N-methyltransferase fsqC, the phenol 2-monooxygenase fsqG and the FAD-dependent oxidase fsqB, catalyze the formation of the isoquinoline ring system in the fumisoquins (PubMed:27065235, PubMed:30194285). FsqB converts the fspF thiolation domain-bound (2S,4S,5S)-2-amino-6-(3,4-dihydroxyphenyl)-4-hydroxy-5-(methylamino)hexanoyl into isoquinoline (PubMed:27065235, PubMed:30194285). The cyclization most likely proceeds via a two-step mechanism, beginning with FAD-dependent oxidation of the methyl group to an iminium species followed by electrophilic attack on the deprotonated phenol (Probable).
  Evidence for the pathway: experimental (PMID:25582336)
Member: Phenol 2-monooxygenase fsqG, gene fsqG, UniProt Q4WD48, EC 1.14.13.-
  Cofactors: FAD
  Function: Phenol 2-monooxygenase; part of the gene cluster that mediates the biosynthesis of the isoquinoline alkaloids fumisoquin A, fumisoquin B and fumisoquin C; as well as small amounts of fumipyrrole as a shunt metabolite (PubMed:25582336, PubMed:27065235). The products of the cluster lead to a brown coloration and are important for growth and conidiation (PubMed:25582336). The nonribosomal peptide synthetase-like protein fsqF, which lacks a canonical condensation domain, is required for addition of a serine-derived dehydroalanine moiety to activated tyrosine but is not essential for the subsequent steps leading to isoquinoline formation (PubMed:27065235). A different enzyme, most likely the ATP-grasp enzyme fsqD, is responsible for activation of tyrosine (Probable). Three additional enzymes encoded by the fsq cluster, the N-methyltransferase fsqC, the phenol 2-monooxygenase fsqG and the FAD-dependent oxidase fsqB, catalyze the formation of the isoquinoline ring system in the fumisoquins (PubMed:27065235, PubMed:30194285). FsqB converts the fspF thiolation domain-bound (2S,4S,5S)-2-amino-6-(3,4-dihydroxyphenyl)-4-hydroxy-5-(methylamino)hexanoyl into isoquinoline (PubMed:27065235, PubMed:30194285). The cyclization most likely proceeds via a two-step mechanism, beginning with FAD-dependent oxidation of the methyl group to an iminium species followed by electrophilic attack on the deprotonated phenol (Probable).
  Evidence for the pathway: curator inference (PMID:25582336)
Member: Non-reducing polyketide synthase nscA, gene nscA, UniProt Q4WA61, EC 2.3.1.-
  Cofactors: pantetheine 4'-phosphate
  Function: Non-reducing polyketide synthase; part of the gene cluster that mediates the biosynthesis of neosartoricin, a prenylated anthracenone that exhibits T-cell antiproliferative activity, suggestive of a physiological role as an immunosuppressive agent (PubMed:23368997, PubMed:23758576). The non-reducing polyketide synthase nscA probably synthesizes and cyclizes the decaketide backbone (PubMed:23368997). The hydrolase nscB then mediates the product release through hydrolysis followed by spontaneous decarboxylation (PubMed:23368997). The prenyltransferase nscD catalyzes the addition of the dimethylallyl group to the aromatic C5 (PubMed:23368997). The FAD-dependent monooxygenase nscC is then responsible for the stereospecific hydroxylation at C2 (PubMed:23368997). There is no gene encoding O-acetyltransferase in the nsc gene cluster; thus, the last step of 2-O-acetylation leading to neosartoricin may be catalyzed by an unidentified O-acetyltransferase (PubMed:23368997).
  Evidence for the pathway: curator inference (PMID:23368997)
Member: Lactamase-like protein nscB, gene nscB, UniProt Q4WA58, EC 3.1.-.-
  Cofactors: Zn(2+)
  Function: Lactamase-like protein; part of the gene cluster that mediates the biosynthesis of neosartoricin, a prenylated anthracenone that exhibits T-cell antiproliferative activity, suggestive of a physiological role as an immunosuppressive agent (PubMed:23368997, PubMed:23758576). The non-reducing polyketide synthase nscA probably synthesizes and cyclizes the decaketide backbone (PubMed:23368997). The hydrolase nscB then mediates the product release through hydrolysis followed by spontaneous decarboxylation (PubMed:23368997). The prenyltransferase nscD catalyzes the addition of the dimethylallyl group to the aromatic C5 (PubMed:23368997). The FAD-dependent monooxygenase nscC is then responsible for the stereospecific hydroxylation at C2 (PubMed:23368997). There is no gene encoding O-acetyltransferase in the nsc gene cluster; thus, the last step of 2-O-acetylation leading to neosartoricin may be catalyzed by an unidentified O-acetyltransferase (PubMed:23368997).
  Evidence for the pathway: curator inference (PMID:23368997)
Member: FAD-dependent monooxygenase nscC, gene nscC, UniProt Q4WA60, EC 1.-.-.-
  Cofactors: FAD
  Function: FAD-dependent monooxygenase; part of the gene cluster that mediates the biosynthesis of neosartoricin, a prenylated anthracenone that exhibits T-cell antiproliferative activity, suggestive of a physiological role as an immunosuppressive agent (PubMed:23368997, PubMed:23758576). The non-reducing polyketide synthase nscA probably synthesizes and cyclizes the decaketide backbone (PubMed:23368997). The hydrolase nscB then mediates the product release through hydrolysis followed by spontaneous decarboxylation (PubMed:23368997). The prenyltransferase nscD catalyzes the addition of the dimethylallyl group to the aromatic C5 (PubMed:23368997). The FAD-dependent monooxygenase nscC is then responsible for the stereospecific hydroxylation at C2 (PubMed:23368997). There is no gene encoding O-acetyltransferase in the nsc gene cluster; thus, the last step of 2-O-acetylation leading to neosartoricin may be catalyzed by an unidentified O-acetyltransferase (PubMed:23368997).
  Evidence for the pathway: curator inference (PMID:23368997)
Member: Prenyltransferase nscD, gene nscD, UniProt Q4WA62, EC 2.5.1.-
  Function: Prenyltransferase; part of the gene cluster that mediates the biosynthesis of neosartoricin, a prenylated anthracenone that exhibits T-cell antiproliferative activity, suggestive of a physiological role as an immunosuppressive agent (PubMed:23368997, PubMed:23758576). The non-reducing polyketide synthase nscA probably synthesizes and cyclizes the decaketide backbone (PubMed:23368997). The hydrolase nscB then mediates the product release through hydrolysis followed by spontaneous decarboxylation (PubMed:23368997). The prenyltransferase nscD catalyzes the addition of the dimethylallyl group to the aromatic C5 (PubMed:23368997). The FAD-dependent monooxygenase nscC is then responsible for the stereospecific hydroxylation at C2 (PubMed:23368997). There is no gene encoding O-acetyltransferase in the nsc gene cluster; thus, the last step of 2-O-acetylation leading to neosartoricin may be catalyzed by an unidentified O-acetyltransferase (PubMed:23368997).
  Evidence for the pathway: curator inference (PMID:23368997)
Member: Alpha/beta hydrolase psoB, gene psoB, UniProt Q4WAZ8, EC 3.7.1.-
  Function: Alpha/beta hydrolase; part of the gene cluster that mediates the biosynthesis of pseurotin A, a competitive inhibitor of chitin synthase and an inducer of nerve-cell proliferation (PubMed:24082142, PubMed:24939566). The PKS-NRPS hybrid synthetase psoA is responsible for the biosynthesis of azaspirene, one of the first intermediates having the 1-oxa-7-azaspiro[4,4]-non-2-ene-4,6-dione core of pseurotin, via condensation of one acetyl-CoA, 4 malonyl-CoA, and a L-phenylalanine molecule (PubMed:24082142, PubMed:24939566). The dual-functional monooxygenase/methyltransferase psoF seems to be involved in the addition of the C3 methyl group onto the pseurotin scaffold (PubMed:24939566). Azaspirene is then converted to synerazol through 4 steps including oxidation of C17 by the cytochrome P450 monooxygenase psoD, O-methylation of the hydroxy group of C8 by the methyltransferase psoC, and the trans-to-cis isomerization of the C13 olefin by the glutathione S-transferase psoE (PubMed:24939566). The fourth step of synerazol production is performed by the dual-functional monooxygenase/methyltransferase psoF which seems to catalyze the epoxidation of the intermediate deepoxy-synerazol (PubMed:24939566). Synerazol can be attacked by a water molecule nonenzymatically at two different positions to yield two diol products, pseurotin A and pseurotin D (PubMed:24939566).
  Evidence for the pathway: curator inference (PMID:24082142)
Member: Methyltransferase psoC, gene psoC, UniProt Q4WB00, EC 2.1.1.-
  Function: Methyltransferase; part of the gene cluster that mediates the biosynthesis of pseurotin A, a competitive inhibitor of chitin synthase and an inducer of nerve-cell proliferation (PubMed:24082142, PubMed:24939566). The PKS-NRPS hybrid synthetase psoA is responsible for the biosynthesis of azaspirene, one of the first intermediates having the 1-oxa-7-azaspiro[4,4]-non-2-ene-4,6-dione core of pseurotin, via condensation of one acetyl-CoA, 4 malonyl-CoA, and a L-phenylalanine molecule (PubMed:24082142, PubMed:24939566). The dual-functional monooxygenase/methyltransferase psoF seems to be involved in the addition of the C3 methyl group onto the pseurotin scaffold (PubMed:24939566). Azaspirene is then converted to synerazol through 4 steps including oxidation of C17 by the cytochrome P450 monooxygenase psoD, O-methylation of the hydroxy group of C8 by the methyltransferase psoC, and the trans-to-cis isomerization of the C13 olefin by the glutathione S-transferase psoE (PubMed:24939566). The fourth step of synerazol production is performed by the dual-functional monooxygenase/methyltransferase psoF which seems to catalyze the epoxidation of the intermediate deepoxy-synerazol (PubMed:24939566). Synerazol can be attacked by a water molecule nonenzymatically at two different positions to yield two diol products, pseurotin A and pseurotin D (PubMed:24939566).
  Evidence for the pathway: experimental (PMID:24082142, PMID:24939566)
Member: Cytochrome P450 monooxygenase psoD, gene psoD, UniProt Q4WB01, EC 1.-.-.-
  Cofactors: heme
  Function: Cytochrome P450 monooxygenase; part of the gene cluster that mediates the biosynthesis of pseurotin A, a competitive inhibitor of chitin synthase and an inducer of nerve-cell proliferation (PubMed:24082142, PubMed:24939566). The PKS-NRPS hybrid synthetase psoA is responsible for the biosynthesis of azaspirene, one of the first intermediates having the 1-oxa-7-azaspiro[4,4]-non-2-ene-4,6-dione core of pseurotin, via condensation of one acetyl-CoA, 4 malonyl-CoA, and a L-phenylalanine molecule (PubMed:24082142, PubMed:24939566). The dual-functional monooxygenase/methyltransferase psoF seems to be involved in the addition of the C3 methyl group onto the pseurotin scaffold (PubMed:24939566). Azaspirene is then converted to synerazol through 4 steps including oxidation of C17 by the cytochrome P450 monooxygenase psoD, O-methylation of the hydroxy group of C8 by the methyltransferase psoC, and the trans-to-cis isomerization of the C13 olefin by the glutathione S-transferase psoE (PubMed:24939566). The fourth step of synerazol production is performed by the dual-functional monooxygenase/methyltransferase psoF which seems to catalyze the epoxidation of the intermediate deepoxy-synerazol (PubMed:24939566). Synerazol can be attacked by a water molecule nonenzymatically at two different positions to yield two diol products, pseurotin A and pseurotin D (PubMed:24939566).
  Evidence for the pathway: experimental (PMID:24082142, PMID:24939566)
Member: Glutathione S-transferase psoE, gene psoE, UniProt Q4WB03, EC 2.5.1.-
  Cofactors: glutathione
  Function: Glutathione S-transferase; part of the gene cluster that mediates the biosynthesis of pseurotin A, a competitive inhibitor of chitin synthase and an inducer of nerve-cell proliferation (PubMed:24082142, PubMed:24939566). The PKS-NRPS hybrid synthetase psoA is responsible for the biosynthesis of azaspirene, one of the first intermediates having the 1-oxa-7-azaspiro[4,4]-non-2-ene-4,6-dione core of pseurotin, via condensation of one acetyl-CoA, 4 malonyl-CoA, and a L-phenylalanine molecule (PubMed:24082142, PubMed:24939566). The dual-functional monooxygenase/methyltransferase psoF seems to be involved in the addition of the C3 methyl group onto the pseurotin scaffold (PubMed:24939566). Azaspirene is then converted to synerazol through 4 steps including oxidation of C17 by the cytochrome P450 monooxygenase psoD, O-methylation of the hydroxy group of C8 by the methyltransferase psoC, and the trans-to-cis isomerization of the C13 olefin by the glutathione S-transferase psoE (PubMed:24939566, PubMed:27072782). The fourth step of synerazol production is performed by the dual-functional monooxygenase/methyltransferase psoF which seems to catalyze the epoxidation of the intermediate deepoxy-synerazol (PubMed:24939566). Synerazol can be attacked by a water molecule nonenzymatically at two different positions to yield two diol products, pseurotin A and pseurotin D (PubMed:24939566).
  Evidence for the pathway: experimental (PMID:27072782, PMID:24082142, PMID:24939566)
Member: Dual-functional monooxygenase/methyltransferase psoF, gene psoF, UniProt Q4WAZ0, EC 1.-.-.-, 2.1.1.-
  Function: Dual-functional monooxygenase/methyltransferase; part of the gene cluster that mediates the biosynthesis of pseurotin A, a competitive inhibitor of chitin synthase and an inducer of nerve-cell proliferation (PubMed:24082142, PubMed:24939566). The PKS-NRPS hybrid synthetase psoA is responsible for the biosynthesis of azaspirene, one of the first intermediates having the 1-oxa-7-azaspiro[4,4]-non-2-ene-4,6-dione core of pseurotin, via condensation of one acetyl-CoA, 4 malonyl-CoA, and a L-phenylalanine molecule (PubMed:24082142, PubMed:24939566). The dual-functional monooxygenase/methyltransferase psoF seems to be involved in the addition of the C3 methyl group onto the pseurotin scaffold (PubMed:24939566). Azaspirene is then converted to synerazol through 4 steps including oxidation of C17 by the cytochrome P450 monooxygenase psoD, O-methylation of the hydroxy group of C8 by the methyltransferase psoC, and the trans-to-cis isomerization of the C13 olefin by the glutathione S-transferase psoE (PubMed:24939566). The fourth step of synerazol production is performed by the dual-functional monooxygenase/methyltransferase psoF which seems to catalyze the epoxidation of the intermediate deepoxy-synerazol (PubMed:24939566). Synerazol can be attacked by a water molecule nonenzymatically at two different positions to yield two diol products, pseurotin A and pseurotin D (PubMed:24939566).
  Evidence for the pathway: experimental (PMID:24082142, PMID:24939566)
